iECW_1372: Glycolysis/Gluconeogenesis
Organism: Escherichia coli W
22 reactions and 33 genes.

1. Enolase, EC 4.2.1.11
   D-Glycerate 2-phosphate <-> H2O + Phosphoenolpyruvate  (cytosol)
   Genes: eno
   Rhea 10166, 10165; KEGG R00658; MetaNetX MNXR97932

2. Pyruvate kinase, EC 2.7.1.40
   ADP + H+ + Phosphoenolpyruvate -> ATP + Pyruvate  (cytosol)
   Genes: pykA or pykF
   Rhea 18160, 18159; KEGG R00200; MetaNetX MNXR103371

3. Pyruvate dehydrogenase, EC 1.8.1.4, 1.2.1.51, 1.2.4.1, 2.3.1.12
   CoA + NAD+ + Pyruvate -> Acetyl-CoA + CO2 + NADH  (cytosol)
   Genes: aceE and aceF and lpd
   Rhea 28043, 28045; KEGG R00209; MetaNetX MNXR102425

4. Phosphoenolpyruvate synthase, EC 2.7.9.2
   ATP + H2O + Pyruvate -> AMP + 2 H+ + Phosphoenolpyruvate + Phosphate  (cytosol)
   Genes: pps
   Rhea 11364, 11367; KEGG R00199; MetaNetX MNXR103140

5. Glucose-1-phosphatase, EC 3.1.3.10
   D-Glucose 1-phosphate + H2O -> D-Glucose + Phosphate  (periplasm)
   Genes: agp
   Rhea 19933, 19936; KEGG R00304; MetaNetX MNXR99844

6. Phosphoglycerate mutase, EC 5.4.2.1, 5.4.2.11, 5.4.2.12
   D-Glycerate 2-phosphate <-> 3-Phospho-D-glycerate  (cytosol)
   Genes: gpmM or ytjC or gpmA
   Rhea 15902, 15903; KEGG R01518; MetaNetX MNXR102547

7. Phosphoglycerate kinase, EC 2.7.2.3
   3-Phospho-D-glycerate + ATP <-> 3-Phospho-D-glyceroyl phosphate + ADP  (cytosol)
   Genes: pgk
   Rhea 14801, 14804; KEGG R01512; MetaNetX MNXR102538

8. Glyceraldehyde-3-phosphate dehydrogenase, EC 1.2.1.12, 1.2.1.59
   Glyceraldehyde 3-phosphate + NAD+ + Phosphate <-> 3-Phospho-D-glyceroyl phosphate + H+ + NADH  (cytosol)
   Genes: gapA
   Rhea 10303, 10300; KEGG R01061; MetaNetX MNXR100040

9. Fructose-bisphosphate aldolase, EC 4.1.2.13
   D-Fructose 1,6-bisphosphate <-> Dihydroxyacetone phosphate + Glyceraldehyde 3-phosphate  (cytosol)
   Genes: fbaB or ydjI or fbaA
   Rhea 14729, 14732; KEGG R01068; MetaNetX MNXR99459

10. Triose-phosphate isomerase, EC 5.3.1.1
   Dihydroxyacetone phosphate <-> Glyceraldehyde 3-phosphate  (cytosol)
   Genes: tpiA
   Rhea 18587, 18588; KEGG R01015; MetaNetX MNXR104918

11. Fructose 6-phosphate aldolase, EC 4.1.2
   D-Fructose 6-phosphate <-> Dihydroxyacetone + Glyceraldehyde 3-phosphate  (cytosol)
   Genes: fsaA or fsaB
   Rhea 28002, 28003; MetaNetX MNXR99075

12. Fructose-bisphosphatase, EC 3.1.3.11
   D-Fructose 1,6-bisphosphate + H2O -> D-Fructose 6-phosphate + Phosphate  (cytosol)
   Genes: glpX or fbp or yggF
   Rhea 11067, 11065; MetaNetX MNXR99465

13. Phosphofructokinase, EC 2.7.1.11
   ATP + D-Fructose 6-phosphate -> ADP + D-Fructose 1,6-bisphosphate + H+  (cytosol)
   Genes: pfkA or pfkB
   Rhea 16111, 16109; MetaNetX MNXR102507

14. Glucose-6-phosphate isomerase, EC 5.3.1.9
   D-Glucose 6-phosphate <-> D-Fructose 6-phosphate  (cytosol)
   Genes: pgi
   MetaNetX MNXR102535

15. Glucose-6-phosphate phosphatase, EC 3.1.3.9, 3.1.3.58
   D-Glucose 6-phosphate + H2O -> D-Glucose + Phosphate  (cytosol)
   Genes: ybiV
   Rhea 16691, 16689; KEGG R00303; MetaNetX MNXR99912

16. Hexokinase (D-glucose:ATP), EC 2.7.1.1, 2.7.1.2
   ATP + D-Glucose -> ADP + D-Glucose 6-phosphate + H+  (cytosol)
   Genes: glk
   Rhea 17827, 17828; KEGG R00299; MetaNetX MNXR100612

17. 1,4-alpha-glucan branching enzyme (glycogen -> bglycogen), EC 2.4.1.18
   Glycogen -> Branching glycogen  (cytosol)
   Genes: glgB
   MetaNetX MNXR100155

18. Glycogen phosphorylase, EC 2.4.1.1
   Branching glycogen + Phosphate -> D-Glucose 1-phosphate  (cytosol)
   Genes: malP or glgP
   MetaNetX MNXR100215

19. Glucose-1-phosphate adenylyltransferase, EC 2.7.7.27
   ATP + D-Glucose 1-phosphate + H+ -> ADPglucose + Diphosphate  (cytosol)
   Genes: glgC
   Rhea 12122, 12121; KEGG R00948; MetaNetX MNXR100243

20. Glycogen synthase (ADPGlc), EC 2.4.1.21
   ADPglucose -> ADP + Glycogen + H+  (cytosol)
   Genes: glgA
   MetaNetX MNXR100223

21. Glycogen phosphorylase
   Glycogen + Phosphate -> D-Glucose 1-phosphate  (cytosol)
   Genes: glgP or malP
   MetaNetX MNXR100214

22. Glycogen debranching enzyme (bglycogen -> glycogen), EC 2.4.1.18
   Branching glycogen -> Glycogen  (cytosol)
   Genes: glgX
   MetaNetX MNXR100155

Genes: eno, fbaB, ydjI, fbaA, glpX, fbp, yggF, fsaA, fsaB, agp, gapA, ybiV, glgB, glgA, glgP, malP, glgX, glgC, glk, aceE, aceF, lpd, pfkA, pfkB, pgi, pgk, gpmM, ytjC, gpmA, pykA, pykF, pps, tpiA